MRPL33 (SGD:S000004899)
GO-CAM causal activity model. Organism: Saccharomyces cerevisiae S288C.

Annotated activities:
- MRPL33 acts in mitochondrial translation [PMID 2060626]
- MRPL33 has structural constituent of ribosome [PMID 2060626]
Other statements:
- MRPL33 (located in mitochondrion) [PMID 24769239]
- MRPL33 (part of mitochondrial large ribosomal subunit) [PMID 2060626]